Ceramide synthesis pathways and the role of fenretinide in the de novo pathway
Fenretinide inhibited de novo ceramide synthesis and proinflammatory cytokines induced by Aggregatibacter actinomycetemcomitans. Hong Yu, et al. J Lipid Res. 2013 Jan;54(1):189-201. PMC3520524, F1

Ceramide synthesis pathways and the role of fenretinide in the de novo pathway. Ceramides can be generated by de novo, SMase, and salvage pathways. Fenretinide is an agonist for SPT, whereas it is an inhibitor for DEGS.
